Reconstruction of the metabolic capabilities of the four key thermophilic MAGs with the highest transcriptional activity during HTC composting (D4-1-bin
Metabolic activity and survival strategies of thermophilic microbiomes during hyperthermophilic composting. Chen Liu, et al. mSystems. 2025 Nov;10(11). PMC12625702, F6

Reconstruction of the metabolic capabilities of the four key thermophilic MAGs with the highest transcriptional activity during HTC composting (D4-1-bin.8, D4-2-bin.33, D15-2-bin.28, and D15-3-bin.4). The figure illustrates the presence or absence of genes involved in glycolysis, the MEP pathway, the tricarboxylic acid (TCA) cycle, fatty acid metabolism, energy metabolism, membrane transporters, and other stress adaptation mechanisms. Colored squares indicate the presence of corresponding enzymes in each MAG, while colorless squares indicate their absence. Genes corresponding to each metabolic pathway depicted in the figure are listed in Table S5

Possible Homo sapiens genes, matched automatically to the figure's text: HSPA9, MAL, REST
